A biochemical reaction

[Equation]
Hypoxanthine + Oxygen + H2O <=> Xanthine + Hydrogen peroxide

[Compounds]
* H2O (C00001, H2O)
* Oxygen (C00007, O2)
* Hydrogen peroxide (C00027, H2O2)
* Hypoxanthine (C00262, C5H4N4O)
* Xanthine (C00385, C5H4N4O2)

[Substrate-product pairs]
* Hypoxanthine / Xanthine (RC00143)
* Oxygen / Hydrogen peroxide (RC02755)

[Pathways]
* Purine metabolism (map00230)
* Metabolic pathways (map01100)
* Nucleotide metabolism (map01232)

[Modules]
* Adenine ribonucleotide degradation, AMP => Urate (M00958)

The reaction described above: hypoxanthine:oxygen oxidoreductase
KEGG reaction R01769

[Enzymes]
* xanthine oxidase (EC 1.17.3.2)

[Orthologs]
* xanthine dehydrogenase/oxidase (XDH, K00106): human XDH; Arabidopsis XDH1, XDH2

[Cross-references]
* RHEA: 68015
